Curated chemical-gene interactions, Comparative Toxicogenomics Database
Organism: Oryctolagus cuniculus

Interactions in context:
- Dithiothreitol inhibits the reaction [the compound results in increased activity of AKR1B10 protein] (PMID 23261715)
- the compound results in increased glutathionylation of and results in increased activity of AKR1B10 protein (PMID 23261715)
- Glutathione inhibits the reaction [the compound results in increased activity of AKR1B10 protein] (PMID 23261715)
- NADP inhibits the reaction [the compound results in increased activity of AKR1B10 protein] (PMID 23261715)

Effects on cell and tissue processes:
- [Cephaloridine results in increased membrane lipid catabolic process] which results in increased abundance of the compound, in Kidney Cortex, Cells (PMID 6845359)

Compound: Glutathione Disulfide (MeSH D019803)
